Interferon gamma signaling

Organism: Homo sapiens
Source: Reactome R-HSA-877300; GO: type II interferon-mediated signaling pathway (GO:0060333)

Part of: Interferon Signaling
Child pathways:
- IFNG signaling activates MAPKs
- Regulation of IFNG signaling

Interferon-gamma (IFN-gamma) belongs to the type II interferon family and is secreted by activated immune cells-primarily T and NK cells, but also B-cells and APC. INFG exerts its effect on cells by interacting with the specific IFN-gamma receptor (IFNGR). IFNGR consists of two chains, namely IFNGR1 (also known as the IFNGR alpha chain) and IFNGR2 (also known as the IFNGR beta chain). IFNGR1 is the ligand binding receptor and is required but not sufficient for signal transduction, whereas IFNGR2 do not bind IFNG independently but mainly plays a role in IFNG signaling and is generally the limiting factor in IFNG responsiveness. Both IFNGR chains lack intrinsic kinase/phosphatase activity and thus rely on other signaling proteins like Janus-activated kinase 1 (JAK1), JAK2 and Signal transducer and activator of transcription 1 (STAT-1) for signal transduction. IFNGR complex in its resting state is a preformed tetramer and upon IFNG association undergoes a conformational change. This conformational change induces the phosphorylation and activation of JAK1, JAK2, and STAT1 which in turn induces genes containing the gamma-interferon activation sequence (GAS) in the promoter.
PMID: 9143700, 9462485, 14525967, 18929502

Steps, following the curated links (steps without a link are placed after those that make their inputs):

Reaction 1: IFNG dimer binds IFNGR
The IFNG receptor complex is a pre-assembled entity, as constitutive interactions are seen between IFNGR1 and IFNGR2, and between two IFNGR2 chains in the absence of ligand IFNG. JAK1 and JAK2 constitutively associate with the intracellular domains of the subunits of the IFNG receptor complex, providing it with tyrosine kinase activity. In unstimulated cells JAK1 preferentially associates with IFNGR1 and while JAK2 associates with IFNGR2 chains. JAK1 enhances the interaction between IFNGR1 and IFNGR2 chains, and thus has a major role in the pre-assembly of the IFNGR complex, in contrast the kinase activity of JAK2 is required to observe any signaling by IFNG.
IFNG binds directly to both the receptor chains IFNGR1 and IFNGR2. IFNGR1 is a high affinity receptor and binds directly to IFNG whereas IFNGR2 binds to IFNG in presence of IFNGR1. According to Krause et al. model IFNG binds to IFNGR1 chains first and then IFNGR2 chains interact with the IFNGR1:IFNG:IFNGR1 complex.
IFNG dimer [extracellular region] + IFNGR1:JAK1:INFGR2:JAK2 [plasma membrane] → IFNG:IFNGR complex [plasma membrane]
Where:
  IFNG dimer = complex of 2 IFNG
  IFNGR1:JAK1:INFGR2:JAK2 = complex of 2 IFNGR1:JAK1, 2 IFNGR2:JAK2
  IFNGR1:JAK1 = complex of IFNGR1, JAK1
  IFNGR2:JAK2 = complex of JAK2, IFNGR2
  IFNG:IFNGR complex = complex of IFNG dimer, IFNGR1:JAK1:INFGR2:JAK2
PMID: 10986460, 16467876, 12438563, 1396683, 7617032, 7673114, 7615558, 8550631
Followed by: step 2

Reaction 2: Phosphorylation of JAK2
IFN-gamma binding to the receptor complex, induces JAK2 autophosphorylation and activation. Like all protein tyrosine kinases (PTKs) JAK2 activity also depends on the phosphorylation of tandem tyrosine residues within the activation loop that results in the removal of the activation loop from the active site. Multiple phosphorylation sites have been identified in JAK2 (tyrosines 221, 570, 868, 966, 972, 1007 and 1008 ) of which phosphorylation of tyrosine 1007 is essential for kinase activity. Tyrosine 1007 is in the activation loop and phosphorylation allows access of the catalytic loop to the ATP in the ATP binding domain. Of all the predicted phoshorylation sites only tyrosine 1007 is represented in the reaction.
IFNG:IFNGR complex [plasma membrane] + 2 ATP [cytosol] → 2 ADP [cytosol] + IFNG:IFNGR1:JAK1:IFNGR2:p-JAK2 [plasma membrane]
Catalysed by: IFNG:IFNGR complex [plasma membrane], protein tyrosine kinase activity (active unit: JAK2) (EC 2.7.10.2)
Where:
  IFNG:IFNGR1:JAK1:IFNGR2:p-JAK2 = complex of IFNGR complex with p-JAK2, IFNG dimer
  IFNGR complex with p-JAK2 = complex of 2 IFNGR1:JAK1, 2 IFNGR2:p-JAK2
  IFNGR2:p-JAK2 = complex of p-Y1007-JAK2, IFNGR2
  p-Y1007-JAK2: with O4'-phospho-L-tyrosine at 1007
PMID: 9111318, 20304997, 15530433, 15143187
Followed by: step 3
Leads on, in another pathway, to: SOCS-1 and SOCS-3 binds to p-JAK2 (in Regulation of IFNG signaling)

Reaction 3: Transphosphorylation of JAK1
The initial phosphorylation of JAK1 and JAK2 is mediated by JAK2. Autophosphorylated JAK2 may transphopshorylate JAK1 bound to IFNGR1 chain. Tyrosine 1033 in the activation loop of the JAK1 kinase domain may be the target for transphosphorylation (phosphorylation site mentioned here is based on sequence similarity with all the other JAK kinases).
2 ATP [cytosol] + IFNG:IFNGR1:JAK1:IFNGR2:p-JAK2 [plasma membrane] → IFNG:IFNGR1:p-JAK1:IFNGR2:p-JAK2 [plasma membrane] + 2 ADP [cytosol]
Catalysed by: IFNG:IFNGR1:JAK1:IFNGR2:p-JAK2 [plasma membrane], protein tyrosine kinase activity (active unit: p-Y1007-JAK2) (EC 2.7.10.2)
Inhibitors (-): IFNG:IFNGR1:JAK1:IFNGR2:p-JAK2:SOCS-1/-3 [plasma membrane] (active unit: SOCS-1 and SOCS-3) | PTPN6 [cytosol]
Where:
  IFNG:IFNGR1:p-JAK1:IFNGR2:p-JAK2 = complex of IFNG dimer, IFNGR complex with p-JAK
  IFNGR complex with p-JAK = complex of 2 IFNGR2:p-JAK2, 2 IFNGR1:p-JAK1
  IFNGR1:p-JAK1 = complex of p-JAK1 {O4'-phospho-L-tyrosine}, IFNGR1
  IFNG:IFNGR1:JAK1:IFNGR2:p-JAK2:SOCS-1/-3 = complex of IFNG:IFNGR1:JAK1:IFNGR2:p-JAK2, SOCS-1 and SOCS-3
  SOCS-1 and SOCS-3 = any of SOCS1, SOCS3
PMID: 14525967, 8631301
Followed by: step 13, step 4
Leads on, in another pathway, to: Dephosphorylation of JAKs by PTPs (in Regulation of IFNG signaling); Activated JAK1 binds RAF1 (in IFNG signaling activates MAPKs)

Reaction 4: Phosphorylation of IFNGR1 by JAK kinases
The phosphorylated active JAK1 kinase inturn phosphorylates tyrosine residue 440 on each of the IFNGR1 chains to form two adjacent docking sites for the latent STAT1 SH2 domains.
IFNG:IFNGR1:p-JAK1:IFNGR2:p-JAK2 [plasma membrane] + 2 ATP [cytosol] → 2 ADP [cytosol] + IFNG:p-IFNGR1:p-JAK1:IFNGR2:p-JAK2 [plasma membrane]
Catalysed by: IFNG:IFNGR1:p-JAK1:IFNGR2:p-JAK2 [plasma membrane], protein tyrosine kinase activity (active unit: p-JAK1 {O4'-phospho-L-tyrosine}) (EC 2.7.10.2)
Where:
  IFNG:p-IFNGR1:p-JAK1:IFNGR2:p-JAK2 = complex of IFNG dimer, p-IFNGR1:pJAK1:IFNGR2:p-JAK2
  p-IFNGR1:pJAK1:IFNGR2:p-JAK2 = complex of 2 p-IFNGR1:p-JAK1, 2 IFNGR2:p-JAK2
  p-IFNGR1:p-JAK1 = complex of p-JAK1 {O4'-phospho-L-tyrosine}, p-IFNGR1
  p-IFNGR1: with O4'-phospho-L-tyrosine at 457
PMID: 16237089, 9143700, 14525967, 7514165
Followed by: step 5

Reaction 5: Binding of STAT1 to p-IFNGR1
The phosphorylated tyrosine residue 440 in the 440YDKPH444 motif on IFNGR1 chain serves as a docking site and recruits STAT1, an SH2 domain-containing transcription factor to the functional receptor unit.
IFNG:p-IFNGR1:p-JAK1:IFNGR2:p-JAK2 [plasma membrane] + 2 STAT1-1 [cytosol] → STAT1 bound to p-IFNGR1 [plasma membrane]
Where:
  STAT1 bound to p-IFNGR1 = complex of IFNG:p-IFNGR1:p-JAK1:IFNGR2:p-JAK2, 2 STAT1-1
PMID: 12040185, 7796299, 8156998
Followed by: step 6

Reaction 6: Phosphorylation of STAT1 by JAK kinases
STAT1 pair recruited to the receptor complex is phosphorylated near the C-terminus at residue Y701, probably by JAK2. This phosphorylation enables the STAT1 homodimer formation which is further phosphorylated on residue S727.
STAT1 bound to p-IFNGR1 [plasma membrane] + 2 ATP [cytosol] → 2 ADP [cytosol] + p-STAT1(Y701) bound to p-IFNGR1 [plasma membrane]
Catalysed by: STAT1 bound to p-IFNGR1 [plasma membrane], protein tyrosine kinase activity (active unit: p-Y1007-JAK2) (EC 2.7.10.2)
Where:
  p-STAT1(Y701) bound to p-IFNGR1 = complex of IFNG:p-IFNGR1:p-JAK1:IFNGR2:p-JAK2, p-Y701-STAT1-1 dimer
  p-Y701-STAT1-1 dimer = complex of 2 p-STAT1-alpha {O4'-phospho-L-tyrosine at 701}
PMID: 7657660, 12040185, 8631301, 7690989
Followed by: step 7

Reaction 7: Phosphorylation of STAT1 at Ser727
Kinases like Protein kinase C delta (PKC-delta) and Calcium/calmodulin-dependent protein kinase II (CaMK II ) can phosphorylate STAT1 at serine 727 (S727). This phosphorylation is not required for STAT1 homodimer formation, nuclear translocation and DNA binding. However, it is essential for the full transcriptional activation of STAT1.
p-STAT1(Y701) bound to p-IFNGR1 [plasma membrane] + 2 ATP [cytosol] → 2 ADP [cytosol] + p-STAT1 dimer bound to p-IFNGR1 [plasma membrane]
Catalysed by: CaMKII and PKC-delta [cytosol], diacylglycerol-dependent, calcium-independent serine/threonine kinase activity (EC 2.7.11.13)
Where:
  p-STAT1 dimer bound to p-IFNGR1 = complex of p-STAT1:p-STAT1 dimer, IFNG:p-IFNGR1:p-JAK1:IFNGR2:p-JAK2
  p-STAT1:p-STAT1 dimer = complex of 2 p-STAT1-alpha {O4'-phospho-L-tyrosine at 701, O-phospho-L-serine at 727}
  CaMKII and PKC-delta = any of CaMKII, PRKCD
  CaMKII = complex of 4 CaMKII delta/gamma, 8 CaMKII alpha/beta
  CaMKII delta/gamma = any of p-T287-CAMK2G, p-T287-CAMK2D
  p-T287-CAMK2G: with O-phospho-L-threonine at 287
  p-T287-CAMK2D: with O-phospho-L-threonine at 287
  CaMKII alpha/beta = any of p-T286-CAMK2A, p-T287-CAMK2B
  p-T286-CAMK2A: with O-phospho-L-threonine at 286
  p-T287-CAMK2B: with O-phospho-L-threonine at 287
PMID: 11972023, 15322115
Followed by: step 8

Reaction 8: Release of STAT1 dimer from active receptor unit
The phosphorylated STAT1 on IFNGR1 chains homodimerize through reciprocal SH2-phosphotyrosine interactions to form p-STAT1 homodimer called gamma-activated-factor (GAF). This phosphorylated STAT1 homodimer disassociates from the receptor complex and translocates to the nucleus.
p-STAT1 dimer bound to p-IFNGR1 [plasma membrane] → p-STAT1:p-STAT1 dimer [cytosol] + IFNG:p-IFNGR1:p-JAK1:IFNGR2:p-JAK2 [plasma membrane]
PMID: 18591661, 7510216, 12915721
Followed by: step 9

Reaction 9: Translocation of STAT1 dimer to nucleus
Released GAF complex translocates to the nucleus and binds to the gamma-activated sequence (GAS) element present in the promoters of IFNG-regulated genes and induces the transcription of IFNG-responsive genes.
p-STAT1:p-STAT1 dimer [cytosol] → p-STAT1 homodimer [nucleoplasm]
Where:
  p-STAT1 homodimer = complex of 2 p-STAT1-alpha {O4'-phospho-L-tyrosine at 701, O-phospho-L-serine at 727}
PMID: 10982844, 7510216, 12915721
Followed by: step 12, step 10
Leads on, in another pathway, to: p-STAT1 and NFATC1 bind the TBX21 gene (in Differentiation of naive CD4+ T cells to T helper 1 cells (Th1 cells)); Dephosphorylation of p-STAT1 dimer by nuclear isoform of TCPTP (in Regulation of IFNG signaling); PIAS1 binds p-STAT1 dimer (in Regulation of IFNG signaling)

Reaction 10: GAF binds the GAS promoter elements in the IFNG-regulated genes
GAF transcription factor translocated into nucleus binds to defined DNA sequence called GAS (gamma activated sequence) elements in the promoters of IFN-gamma responsive elements and initiate transcription.
IFNG-regulated genes with GAS promoter elements + p-STAT1 homodimer → GAF bound to GAS promoter element
Compartment: nucleoplasm
Where:
  IFNG-regulated genes with GAS promoter elements = any of B2M gene, Class I MHC heavy chain genes, IFI30 gene, OAS genes, MT2A gene, GBP genes, IRF 1-9 genes, SP100 gene, IFN-gamma upregulated CAMs genes, PTAFR gene, PML gene, FCGRA genes, CIITA gene, MHC class II alpha/beta dimer genes, IFNG induced TRIM genes
  Class I MHC heavy chain genes = any of HLA-A gene, HLA-B gene, HLA-C gene, HLA-E gene, HLA-F gene, HLA-G gene, HLA-H gene
  OAS genes = any of OAS1 gene, OAS2 gene, OAS3 gene, OASL gene
  GBP genes = any of GBP1 gene, GBP2 gene, GBP3 gene, GBP4 gene, GBP5 gene, GBP6 gene, GBP7 gene
  IRF 1-9 genes = any of IRF1 gene, IRF2 gene, IRF3 gene, IRF4 gene, IRF5 gene, IRF6 gene, IRF7 gene, IRF8 gene, IRF9 gene
  IFN-gamma upregulated CAMs genes = any of ICAM1 gene, VCAM1 gene, CD44 gene, NCAM1 gene
  FCGRA genes = any of FCGR1A gene, FCGR1B gene
  MHC class II alpha/beta dimer genes = any of HLA-DPA1 gene, HLA-DQA2 gene, HLA-DQA1 gene, HLA-DRA gene, HLA-DPB1 gene, HLA-DQB1 gene, HLA-DQB2 gene, HLA-DRB4 gene, HLA-DRB5 gene, HLA-DRB1 gene, HLA-DRB3 gene
  IFNG induced TRIM genes = any of TRIM5 gene, TRIM8 gene, MID1 gene, PML gene, TRIM21 gene, TRIM22 gene, TRIM25 gene, TRIM26 gene, TRIM31 gene, TRIM34 gene, TRIM38 gene, TRIM62 gene, TRIM68 gene, TRIM10 gene, TRIM14 gene, TRIM17 gene, TRIM2 gene, TRIM29 gene, TRIM3 gene, TRIM35 gene, TRIM45 gene, TRIM46 gene, TRIM48 gene, TRIM6 gene
  GAF bound to GAS promoter element = complex of GAS promoter region in IFNG-regulated genes, p-STAT1 homodimer
PMID: 9143706, 1898761, 1901265, 1281555
Followed by: step 11

Reaction 11: Expression of IFNG-stimulated genes
IFN-gamma stimulates gene expression of about 200 genes which include the primary response genes like IRFs, Fc-gamma receptor (FCGR), GBPs (guanylate-binding proteins) and also major histocompatibility complex (MHC) class I and class II molecules, proteins involved in antigen presentation, antiviral proteins like PKR, OAS proteins etc. A wonderful list of most of the IFN-gamma inducible proteins with corresponding literature are mentioned in the review article and the supplementary document by Boehm et al 1997.
IFNG-regulated genes with GAS promoter elements [nucleoplasm] → IFI30 [lysosomal lumen] + B2M(21-119) [endoplasmic reticulum lumen] + GBP [cytosol] + IFN-gamma upregulated CAMs [plasma membrane] + IFNG induced TRIMs [cytosol] + MT2A [cytosol] + Class I MHC heavy chain (MHC HC) [lumenal side of endoplasmic reticulum membrane] + CIITA [nucleoplasm] + OAS proteins [cytosol] + IRF 1-9 [cytosol] + PML [nucleoplasm] + PTAFR [plasma membrane] + MHC class II alpha/beta dimer [plasma membrane] + SP100 [nucleoplasm] + FCGRA [plasma membrane]
Activators (+): GAF bound to GAS promoter element [nucleoplasm] (active unit: p-STAT1 homodimer)
Where:
  GBP = any of GBP1, GBP2, GBP3, GBP4, GBP5, GBP6, GBP7
  IFN-gamma upregulated CAMs = any of ICAM1, VCAM1, CD44, NCAM1
  IFNG induced TRIMs = any of TRIM5, TRIM8, MID1, PML, TRIM21, TRIM22, TRIM25, TRIM26, TRIM31, TRIM34, TRIM38, TRIM62, TRIM68, TRIM10, TRIM14, TRIM17, TRIM2, TRIM29, TRIM3, TRIM35, TRIM45, TRIM46, TRIM48, TRIM6
  Class I MHC heavy chain (MHC HC) = any of HLA-A, HLA-C, HLA-E, HLA-F, HLA-G, class I MHC B7 (HLA-B), HLA-H
  OAS proteins = any of OAS1, OAS2, OAS3, OASL
  IRF 1-9 = any of IRF1, IRF2, IRF3, IRF4, IRF5, IRF6, IRF7, IRF8, IRF9
  MHC class II alpha/beta dimer = complex of HLA II beta chain, HLA II alpha chain
  HLA II beta chain = any of HLA-DPB1, HLA-DQB (HLA-DQB1), HLA-DQB2, HLA-DRB4, HLA-DRB5, HLA class II histocompatibility antigen, DRB1-15 beta chain (HLA-DRB1), HLA-DRB3
  HLA II alpha chain = any of HLA-DPA1, HLA-DQA2, HLA-DQA1, HLA-DRA
  FCGRA = any of FCGR1A, FCGR1B (FCGR1BP)
PMID: 8483949, 18362138, 9143706, 1508672, 8530158, 8176225, 7530745
Leads on, in another pathway, to: GBP2 prenylation (in GBP-mediated host defense); GBP1 prenylation (in GBP-mediated host defense); GBP5 prenylation (in GBP-mediated host defense)

Reaction 12: STAT1 stimulates SMAD7 gene transcription
Interferon gamma (IFNG), in a JAK1- and STAT1-dependent manner, transiently inhibits TGF-beta signaling by stimulating transcription of SMAD7, an inhibitor of TGF-beta receptor complex-mediated activation of SMAD2 and SMAD3 (Ulloa et al. 1999). IFNG-induced, JAK1- and STAT1- mediated upregulation was shown in human cells of fibroblast origin (U4A fibrosarcoma cell line) (Ulloa et al. 1999; Weng et al. 2007), leukocyte origin (U937 monocytic leukemia cell line) (Ulloa et al. 1999), keratinocyte origin (A431 epidermoid carcinoma cell line) (Ulloa et al. 1999), human bronchoepithelial cells (HBECs) (Wen et al. 2004), human gastric carcinoma cells (GCTM-1 cell line) (Kuga et al. 2003), and rat hepatic stellate cells (Weng et al. 2007). Direct binding of STAT1 to the SMAD7 gene promoter has not been demonstrated. IFNG-mediated attenuation of TGF-beta signaling may be involved in IFNG-mediated reduction of pulmonary (Wen et al. 2004) and hepatic (Weng et al. 2007) fibrosis.
In addition to IFN-gamma-mediated downregulation of TGF-beta signaling through induction of SMAD7 expression and interference of IFN-gamma signaling with expression of TGF-beta-activated collagen genes through IFN-gamma-activated transcription factor YBX1 (Dooley et al. 2006), the interplay between IFN-gamma signaling on TGF-beta signaling involves several other mechanisms of crosstalk that are currently not annotated. Some of these mechanisms are antagonistic, while other are synergistic, which appears to be context dependent. In human bronchoepithelial cells, IFNG reduces release of TGFB2, which is stimulated by TGFB1, TGFB3, IL1B, PDGF and IL4 (Wen et al. 2004). In human CD8+ T-cells, TGF-beta signaling induces expression of microRNAs that target the 3’UTR of IFNG mRNA, leading to attenuation of IFNG levels (Chandran et al. 2014). Similarly, TGF-beta limits the activation of human natural killer (NK) cells and reduces the amount of IFN-gamma produced by NK cells (Naganuma et al. 1996, Meadows et al. 2006). In B cells and other antigen-presenting cells, TGF-beta inhibits IFN-gamma-mediated, STAT1-dependent transcription of class II transactivator (CIITA), required for constitutive and IFN-gamma inducible expression of class II MHC genes (Nandan and Reiner 1997, Piskurich et al. 1998, Piskurich et al. 1999). In mouse B cells, IFN-gamma inhibits TGFB1-induced IgA secretion (Park et al. 2010). In vascular smooth muscle cells, TGF-beta and IFN-gamma antagonistically regulate expression of splice variants of the RFXANK (RFXB) gene that have opposing effects on the recruitment of HDAC2 to the collagen gene COL1A2 (Fang et al. 2009). In regulatory T cells, IFNG amplifies TGF-beta-induced expression of the FOXP3 gene, a master regulator of development and function of regulatory T cells (Ouaked et al. 2009). In human corneal stromal fibroblasts, IFN-gamma induces expression of higher affinity TGF-beta receptors, which is proposed to enhance corneal immunoseclusion in order to maintain corneal optical transparency (Abrahamian et al. 1994). In human retinal pigment epithelium, IFN-gamma increases TGFB1 mRNA levels, but reduces TGFB2 mRNA levels (Nagineni et al. 2007).
SMAD7 gene → SMAD7
Compartment: nucleoplasm
Activators (+): p-STAT1 homodimer
PMID: 25030422, 14586410, 17013806, 19124747, 17125875, 9420430, 19465385, 9551976, 9858567, 8194369, 14722222, 16644489, 10067896, 20016942, 9013947
Leads on, in another pathway, to: RNF111 binds SMAD7 (in SMAD2/SMAD3:SMAD4 heterotrimer regulates transcription); SMAD7 binds SERPINE1 gene promoter (in Downregulation of SMAD2/3:SMAD4 transcriptional activity)

Reaction 13: JAK2-activated MAPKs phosphorylate YBX1
Interferon-gamma (IFNG) signaling was shown to induce nuclear translocation of YBX1 and its binding to the promoter of the collagen I gene COL1A2 (Higashi et al. 2003). IFNG signaling also induces YBX1-mediated repression of COL1A1 gene transcription, which is dependent on JAK1 activity (Dooley et al. 2006). Based on studies in mice, phosphorylation of YBX1 on serine residues S32 and S36 (S30 and S34 in mouse Ybx1) by MAPK1 and/or MAPK3 (ERK2 and ERK1, respectively) is needed for the nuclear translocation of YBX1 and depends on JAK2, which may promote the interaction between YBX1 and ERKs (Jayavelu et al. 2020).
YBX1 + 2 ATP → p-S32,S36-YBX1 + 2 ADP
Compartment: cytosol
Catalysed by: p-ERK dimer, protein serine/threonine kinase activity (EC 2.7.11.-)
Activators (+): IFNG:IFNGR1:p-JAK1:IFNGR2:p-JAK2 [plasma membrane]
Where:
  p-S32,S36-YBX1: with O-phospho-L-serine at 32, O-phospho-L-serine at 36
  p-ERK dimer = any of phospho-ERK-1 dimer, p-T185,Y187 MAPK1 dimer
  phospho-ERK-1 dimer = complex of 2 p-T202,Y204-MAPK3
  p-T202,Y204-MAPK3: with O-phospho-L-threonine at 202, O4'-phospho-L-tyrosine at 204
  p-T185,Y187 MAPK1 dimer = complex of 2 p-T185,Y187-MAPK1
  p-T185,Y187-MAPK1: with O-phospho-L-threonine at 185, O4'-phospho-L-tyrosine at 187
PMID: 16278212, 12446674, 33239784
Follows, from another pathway: JAK1-activated RAF1 phosphorylates MAPKs (in IFNG signaling activates MAPKs)
Followed by: step 14

Reaction 14: Phosphorylated YBX1 translocates to the nucleus
Interferon-gamma (IFNG) signaling was shown to induce nuclear translocation of YBX1 and its binding to the promoter of the collagen I gene COL1A2 (Higashi et al. 2003). Based on studies in mice, phosphorylation of YBX1 on serine residues S32 and S36 (S30 and S34 in mouse Ybx1) by MAPK1 and/or MAPK3 (ERK2 and ERK1, respectively) is needed for the nuclear translocation of YBX1 and depends on JAK2, which may promote the interaction between YBX1 and ERKs (Jayavelu et al. 2020).
p-S32,S36-YBX1 [cytosol] → p-S32,S36-YBX1 [nucleoplasm]
PMID: 12446674, 33239784
Leads on, in another pathway, to: YBX1 binds COL1A2 gene promoter (in SMAD2/SMAD3:SMAD4 heterotrimer regulates transcription)

Reaction 15: IFNG dimer binds IFNG inhibitors
Interferons (IFNs) are cytokines that play a central role in initiating immune responses, especially antiviral and antitumor effects. The proinflammatory interferon-gamma (INFG) exerts its effect on cells by interacting with its specific IFN-gamma receptor (IFNGR) complex. Aberrant IFNG expression is associated with a number of autoinflammatory and autoimmune diseases. IFNG inhibitors such as the monoclonal antibodies emapalumab and fontolizumab bind and inhibit INFG, preventing it binding to its endgenous receptor and damping down the immune response in some autoinflammatory and autoimmune diseases.
INFG has a strong causal role in the pathogenesis of the fatal inflammatory disease Hemophagocytic lymphohistiocytosis (HLH). Schmid et al. demonstrated that blocking IFNG had a therapeutic effect in two different murine models of human hereditary HLH (Schmid et al. 2009). Targeted therapy with emapalumab can improve survival in patients with HLH (Lounder et al. 2019). Fontolizumab is a humanized monoclonal antibody and an immunosuppressive drug for the treatment of autoimmune diseases like Crohn's disease (Reinisch et al. 2010, Hommes et al. 2006). Fontolizumab binds to and inhibits human IFNG (Bourne et al. 2004), resulting in inhibition of expression of IFNG-regulated genes known to be upregulated in Crohn’s disease.
IFNG dimer + IFNG inhibitors → IFNG dimer:IFNG inhibitors
Compartment: extracellular region
Where:
  IFNG inhibitors = any of emapalumab (9295), fontolizumab (9847)
  IFNG dimer:IFNG inhibitors = complex of IFNG dimer, IFNG inhibitors
PMID: 16507585, 30617216, 19637334, 20049711, 15388922

Reaction 16: IFNGR1:JAK1:INFGR2:JAK2 binds JAK1,2 inhibitors
Janus Kinase 2 (JAK2) binds and is inhibited by several small molecule drugs (Clark et al. 2014, Fridman et al. 2010, Hanan et al. 2012). The Janus kinases (JAKs) are a family of intracellular tyrosine kinases that play an essential role in the signaling of numerous cytokines that have been implicated in the pathogenesis of inflammatory diseases. Drugs that inhibit these kinases such as baricitinib, tofacitinib and ruxolitinib are thus plausible candidates for treatment of severe host inflammatory reactions to viral infection (Peterson et al. 2020, Richardson et al. 2020).
JAK1,2 inhibitors [cytosol] + IFNGR1:JAK1:INFGR2:JAK2 [plasma membrane] → IFNGR1:JAK1:INFGR2:JAK2:JAK1,2 inhibitors [plasma membrane]
Where:
  JAK1,2 inhibitors = any of LY3009104, INC424, CP-690550, delgocitinib
  LY3009104 = baricitinib [Guide to Pharmacology:7792]
  INC424 = ruxolitinib [Guide to Pharmacology:5688]
  CP-690550 = tofacitinib [Guide to Pharmacology:5677]
  delgocitinib = delgocitinib [Guide to Pharmacology:9619]
  IFNGR1:JAK1:INFGR2:JAK2:JAK1,2 inhibitors = complex of JAK1,2 inhibitors, IFNGR1:JAK1:INFGR2:JAK2
PMID: 24417533, 20130243, 20363976, 23061660, 32278797, 32032529

Genes (sub-pathways included) (101): 9295, 9847, B2M, CAMK2A, CAMK2B, CAMK2D, CAMK2G, CD44, CIITA, FCGR1A, FCGR1B, FCGR1BP, GBP1, GBP2, GBP3, GBP4, GBP5, GBP6, GBP7, HLA-A, HLA-B, HLA-C, HLA-DPA1, HLA-DPB1, HLA-DQA1, HLA-DQA2, HLA-DQB1, HLA-DQB2, HLA-DRA, HLA-DRB1, HLA-DRB3, HLA-DRB4, HLA-DRB5, HLA-E, HLA-F, HLA-G, HLA-H, ICAM1, IFI30, IFNG, IFNGR1, IFNGR2, IRF1, IRF2, IRF3, IRF4, IRF5, IRF6, IRF7, IRF8, IRF9, JAK1, JAK2, MAPK1, MAPK3, MID1, MT2A, NCAM1, OAS1, OAS2, OAS3, OASL, PIAS1, PML, PRKCD, PTAFR, PTPN1, PTPN11, PTPN2, PTPN6, RAF1, SMAD7, SOCS1, SOCS3, SP100, STAT1, SUMO1, TRIM10, TRIM14, TRIM17, TRIM2, TRIM21, TRIM22, TRIM25, TRIM26, TRIM29, TRIM3, TRIM31, TRIM34, TRIM35, TRIM38, TRIM45, TRIM46, TRIM48, TRIM5, TRIM6, TRIM62, TRIM68, TRIM8, VCAM1, YBX1